Organism: Serratia proteamaculans (strain 568)

Member: Gamma-aminobutyraldehyde dehydrogenase, gene patD (Spro_3642), UniProt A8GHZ8, EC 1.2.1.19, 1.2.1.-
  4-aminobutanal + NAD(+) + H2O => 4-aminobutanoate + NADH + 2 H(+) [RHEA:19105]
  5-aminopentanal + NAD(+) + H2O => 5-aminopentanoate + NADH + 2 H(+) [RHEA:61632]
  Evidence for the pathway: by sequence model

Pathway: Amino-acid degradation in Serratia proteamaculans (strain 568).
